MNXR122570: RXN-8981.c

Reaction: 8-aminooctan-4-one (MNXM14842) = H(+) (MNXM1) + gamma-Coniceine (MNXM5994) + H2O (WATER)
Mass and charge balanced.

The same reaction in each source database:
- MetaCyc RXN-8981: 8-aminooctan-4-one => gamma-coniceine + H2O
- ModelSEED rxn25280 (RXN-8981.c): 5-aminooctanal = H2O + gamma-Coniceine
